Echothiophate Drug Metabolism (SMP0130696, PW132364)

Organism: Homo sapiens
Category: Metabolite Pathway / Metabolic

Description:
Echothiophate is a drug that is not metabolized by the human body as determined by current research and biotransformer analysis. Echothiophate passes through the liver and is then excreted from the body mainly through the kidney.

Proteins:
Solute carrier organic anion transporter family member 1B1 (SLCO1B1, Q9Y6L6)

Compounds and other labels in the diagram:
Echothiophate; Liver

References:
PMID 29126136, PMID 10358072, PMID 10601278, PMID 10644574